# Abcg8-Abcg4 complex

Organism: Mus musculus
Source: CORUM
Purification: coimmunoprecipitation
Reference: PMID 14504269

Any complex formed between G5 and G1, G2, or G4 or between G8 and G4 was retained in the ER.

Subunits (2):
- Abcg8 (ATP binding cassette subfamily G member 8): ATP-binding cassette sub-family G member 8
- Abcg4 (ATP binding cassette subfamily G member 4): ATP-binding cassette transporter ABCG4 

Functions: endoplasmic reticulum
